Regulog: VanR - Rhizobiales
Species: Rhizobiales
Database: RegPrecise 3
Biological process: Vanillate utilization
Effector: Vanillate
Regulator family: GntR/Others
Regulator type: Transcription factor
Regulation mode: repressor
Genomes: Agrobacterium tumefaciens str. C58 (Cereon) (3 genes); Rhizobium leguminosarum bv. viciae 3841 (3 genes); Bradyrhizobium japonicum USDA 110 (3 genes); Rhodopseudomonas palustris CGA009 (3 genes); Bradyrhizobium sp. BTAi1 (3 genes)
Most common sites: TGTATACA, TGAATACA, TGTATACC, TGTATTCA, GGTATACA, TGTATACT

Regulated gene orthologs, most conserved first:
- vanR (Transcriptional regulator for ferulate or vanillate catabolism, GntR family): 5 of 5 genomes (Atu1419, pRL90257, blr2391, RPA3620, BBta_2185)
- gcvT (vanillate/3-O-methylgallate O-demethylase): 2 of 5 genomes (Atu1420, pRL90255)
- vanA (Vanillate O-demethylase oxygenase subunit (EC 1.14.13.82)): 2 of 5 genomes (blr2390, RPA3619)
- metF (methylenetetrahydrofolate reductase): 1 of 5 genomes (Atu1418)
- vanB (Flavodoxin reductases (ferredoxin-NADPH reductases) family 1; Vanillate O-demethylase oxidoreductase (EC 1.14.13.-)): 1 of 5 genomes (RPA3621)
